Hepatology referral pathway
Multidisciplinary Management in Psoriasis: A Structured Approach for Early Comorbidity Detection and Referral. Anna López-Ferrer, et al. Dermatol Ther (Heidelb). 2026 Jun;16(6). PMC13237336, F2

Hepatology referral pathway. ALT alanine aminotransferase, ALP alkaline phosphatase, APRI AST to Platelet Ratio Index, AST aspartate aminotransferase, BIL bilirubin, FIB-4 fibrosis-4 index, GGT gamma-glutamyl transferase, HDL high-density lipoprotein, TG triglycerides, y.o. years old
